MNXR198215: Glucosyltransferase I (LPS O16 antigen biosynthesis)

Reaction: UDP + Glucosyl-O-acetyl-rhamanosyl-N-acetylglucosamyl-undecaprenyl diphosphate + H(+) = UDP-alpha-D-glucose + O-acetyl-rhamanosyl-N-acetylglucosamyl-undecaprenyl diphosphate
Mass and charge balanced.
Compounds:
- UDP (MNXM1102128; chebi:58223), C9H11N2O12P2, charge -3, SMILES O=C1C=CN([C@@H]2O[C@H](COP(=O)([O-])OP(=O)([O-])[O-])[C@@H](O)[C@H]2O)C(=O)N1
- Glucosyl-O-acetyl-rhamanosyl-N-acetylglucosamyl-undecaprenyl diphosphate (MNXM1371930; biggM:garagund), C77H125NO22P2, charge -2, SMILES CC(=O)NC1C(OP(=O)([O-])OP(=O)([O-])OCC=C(C)CCC=C(C)CCC=C(C)CCC=C(C)CCC=C(C)CCC=C(C)CCC=C(C)CCC=C(C)CCC=C(C)CCC=C(C)CCC=C(C)C)OC(CO)C(O)C1OC1OC(C)C(O)C(OC2OC(CO)C(O)C(O)C2O)C1OC(C)=O
- H(+) (MNXM1; mnx:PROTON), H, charge 1, SMILES [H+]
- UDP-alpha-D-glucose (MNXM1364019; chebi:58885), C15H22N2O17P2, charge -2, SMILES O=C1C=CN([C@@H]2O[C@H](COP(=O)([O-])OP(=O)([O-])O[C@H]3O[C@H](CO)[C@@H](O)[C@H](O)[C@H]3O)[C@@H](O)[C@H]2O)C(=O)N1
- O-acetyl-rhamanosyl-N-acetylglucosamyl-undecaprenyl diphosphate (MNXM1370692; biggM:aragund), C71H115NO17P2, charge -2, SMILES CC(=O)NC1C(OP(=O)([O-])OP(=O)([O-])OCC=C(C)CCC=C(C)CCC=C(C)CCC=C(C)CCC=C(C)CCC=C(C)CCC=C(C)CCC=C(C)CCC=C(C)CCC=C(C)CCC=C(C)C)OC(CO)C(O)C1OC1OC(C)C(O)C(O)C1OC(C)=O

The same reaction in each source database:
- BiGG O16GLCT1 (Glucosyltransferase I (LPS O16 antigen biosynthesis)): Glucosyl-O-acetyl-rhamanosyl-N-acetylglucosamyl-undecaprenyl diphosphate + H+ + UDP C9H11N2O12P2 = O-acetyl-rhamanosyl-N-acetylglucosamyl-undecaprenyl diphosphate + UDPglucose
